High-throughput cluster 314
Organism: Saccharomyces cerevisiae S288C
Source: YHTP2008, clusters from affinity purification and mass spectrometry

Subunits:
- FKS1
- SEC7

Related known complex: 1,3-beta-glucan synthase complex